Crosstalk Signaling and miRNA Deregulation in Obesity Related Breast Cancer
Obesity, leptin, and deregulation of microRNA in lipid metabolisms: their contribution to breast cancer prognosis. Kartika W. Taroeno-Hariadi, et al. Diabetol Metab Syndr. 2021;13:10. PMC7821690, Fig. 1

Crosstalk Signaling and miRNA Deregulation in Obesity Related Breast Cancer. Obesity induce hyperinsulinemia, overexpression of leptin, increasing estradiol due to aromatization, Insulin-like Growth Factor 1 (IGF-1) and also Vascular endothelial Growth Factor Receptor (VEGFR) expression. Activation of JAK-STAT pathway, RAS-RAF-MEK-MAPK pathway, PI3K-AKT pathway lead to activation of nuclear transcription that regulate gene expression necessary for suppressing autophagy, apoptosis, and increasing growth, proliferation, cell cycle progression, and cellular survival. Certain microRNAs (miRs) work to regulate expression of protein-coding genes needed in metabolic and carcinogenic process. Green arrow for up-regulation and red arrow for down-regulation. VEGF Vascular Endothelial Growth Factor, GPCR G protein coupled receptor, ER estrogen receptor, RAS Rat sarcoma, RAF serine threonine protein kinases protooncogene, MEK/MAP2K1 mitogen activated protein kinase kinase, ERK extracellular signal-regulated kinases, STAT signal tranducer and activator transcription, JAK2 Janus Kinase 2, IRS insulin receptor substrate, HIF-α Hypoxia Inducible Factor-α, CREB cAMP Response Element-Binding Protein, cAMP cyclic Adenosin Monophosphat, PI3K phosphoinositide inositol 3 kinases, AKT serine/threonine kinas, Mdm2 mouse double minute 2 homolog, BAD Bcl2 associated agonist cell death, GSK3 Glycogen Synthase Kinase 3, FOXO fork head box O, mTOR mechanistic target of Rapamycin Kinase, IκK I κKinase,. NFκB nuclear Factor κB

Candidate Homo sapiens genes, from OCR of the figure and alias matching: SRC, JAK2, MIR21, PTEN, HMGA2, MDM2, FOXO1, BAD, FOS, STAT3
